RHEA:57436: guaethol + reduced [NADH--hemoprotein reductase] + O2 = oxidized [NADH--hemoprotein reductase] + catechol + acetaldehyde + H2O + H(+)

Left side:
- guaethol [2-ethoxyphenol]: CHEBI:141701; formula C8H10O2, charge 0; SMILES CCOc1ccccc1O
- reduced [NADH--hemoprotein reductase]: GENERIC:14893; reactive part FADH2 (CHEBI:58307)
- O2 [dioxygen]: CHEBI:15379; formula O2, charge 0; SMILES O=O
Right side:
- oxidized [NADH--hemoprotein reductase]: GENERIC:14894; reactive part FAD (CHEBI:57692)
- catechol: CHEBI:18135; formula C6H6O2, charge 0; SMILES Oc1ccccc1O
- acetaldehyde: CHEBI:15343; formula C2H4O, charge 0; SMILES CC=O
- H2O [water]: CHEBI:15377; formula H2O, charge 0; SMILES O
- H(+) [hydron]: CHEBI:15378; formula H, charge 1; SMILES [H+]
Reaction SMILES (left to right): CCOC1=C(O)C=CC=C1.CC1=CC2=C(C=C1C)N(C[C@H](O)[C@H](O)[C@H](O)COP(=O)([O-])OP(=O)([O-])OC[C@H]1O[C@@H](N3C=NC4=C3N=CN=C4N)[C@H](O)[C@@H]1O)C1=C(N2)C(=O)NC(=O)N1.O=O>>CC1=CC2=C(C=C1C)N(C[C@H](O)[C@H](O)[C@H](O)COP(=O)([O-])OP(=O)([O-])OC[C@H]1O[C@@H](N3C=NC4=C3N=CN=C4N)[C@H](O)[C@@H]1O)C1=NC(=O)[N-]C(=O)C1=N2.OC1=C(O)C=CC=C1.[H]C(C)=O.[H]O[H].[H+]
Status: approved, chemically balanced.

Enzymes curated in Swiss-Prot (1 proteins, 1 organisms):
- Amycolatopsis sp. (strain ATCC 39116 / 75iv2): gcoA, Aromatic O-demethylase, cytochrome P450 subunit (P0DPQ7; experimental; PMID:29950589)

Literature: PMID:29950589
